# AOX1
Organism: Homo sapiens

Complexes listed under this subunit:
1. AOX1 x2 [PDB; PDB:8emt, PDB:7orc, PDB:7opn]